Organism: Penicillium palitans NRRL 2033
Core enzymes: NRPS

Genes, in cluster order
- vdoA (UHY14092.1; 765 aa, -): cyclopenase VdoA
- vdoB (UHY14093.1; 2680 aa, -): nonribosomal peptide synthetase VdoB
- vdoC (UHY14095.1; 296 aa, -): 2OG-Fe(II)-dependent dioxygenase VdoC
- vdoD (UHY14094.1; 495 aa, +): cytochrome P450 monooxygenase VdoD

References: PMID 34928155, doi:10.1021/acs.orglett.1c03932

The cluster makes viridicatol (FunBGCs FBGC00179).